Reaction: alpha-D-xylulofuranose (MNXM1371293) = alpha-D-xylose (MNXM146363)
Mass and charge balanced.
Compounds:
- alpha-D-xylulofuranose (MNXM1371293; chebi:188998), C5H10O5, charge 0, SMILES OC[C@]1(O)OC[C@@H](O)[C@@H]1O
- alpha-D-xylose (MNXM146363; chebi:28518), C5H10O5, charge 0, SMILES O[C@@H]1[C@@H](O)[C@@H](O)OC[C@H]1O

The same reaction in each source database:
- KEGG: alpha-D-Xylose <=> alpha-D-Xylulofuranose
- MetaCyc: alpha-D-xylopyranose <=> alpha-D-xylulofuranose
- Rhea: alpha-D-xylose = alpha-D-xylulofuranose
- ModelSEED: alpha-D-Xylose = D-Lyxulose

Names: alpha-D-xylopyranose aldose-ketose-isomerase; D-xylose aldose-ketose-isomerase; D-xylose isomerase; D-xylose ketoisomerase; D-xylose ketol-isomerase; R01432; xylose isomerase; XYLISOM-RXN.g
EC numbers: 5.3.1.5 (xylose isomerase)
Source identifiers: KEGG R12986, MetaCyc XYLISOM-RXN, Rhea 22816, ModelSEED rxn15191, ModelSEED rxn38835
MetaNetX MNXR197324
